Organism: Yersinia pestis (strain Pestoides F)

Sub-pathway: D-fructose 6-phosphate from N-acetylneuraminate
Step 2 of 5: N-acetylmannosamine kinase, gene nanK (YPDSF_2126), UniProt A4TMJ3, EC 2.7.1.60
  an N-acyl-D-mannosamine + ATP = an N-acyl-D-mannosamine 6-phosphate + ADP + H(+) [RHEA:23832]
  Evidence for the pathway: by sequence model
Step 3 of 5: N-acetylmannosamine-6-phosphate 2-epimerase, gene nanE (YPDSF_2128), UniProt A4TMJ5, EC 5.1.3.9
  an N-acyl-D-mannosamine 6-phosphate => an N-acyl-D-glucosamine 6-phosphate [RHEA:23932]
  aldehydo-N-acetyl-D-mannosamine 6-phosphate => N-acetyl-D-glucosamine 6-phosphate [RHEA:25257]
  Evidence for the pathway: by sequence model
Step 5 of 5: Glucosamine-6-phosphate deaminase, gene nagB (YPDSF_2626), UniProt A4TNY0, EC 3.5.99.6
  alpha-D-glucosamine 6-phosphate + H2O = beta-D-fructose 6-phosphate + NH4(+) [RHEA:12172]
  Regulation: Allosterically activated by N-acetylglucosamine 6-phosphate (GlcNAc6P).
  Function: Catalyzes the reversible isomerization-deamination of glucosamine 6-phosphate (GlcN6P) to form fructose 6-phosphate (Fru6P) and ammonium ion.
  Evidence for the pathway: by sequence model

Pathway: N-acetylneuraminate degradation (amino-sugar metabolism) in Yersinia pestis (strain Pestoides F).
